Reaction catalysed:
- queuosine(34) in tRNA(Asp) + GDP-alpha-D-mannose = O-4''-alpha-D-mannosylqueuosine(34) in tRNA(Asp) + GDP + H(+)
Rhea reactions: queuosine(34) in tRNA(Asp) + GDP-alpha-D-mannose = O-4''-alpha-D-mannosylqueuosine(34) in tRNA(Asp) + GDP + H(+) (RHEA:12885)

Swiss-Prot proteins (9 in 9 organisms):
- Bos taurus (Bovine): QTMAN (Q08DA7)
- Danio rerio (Zebrafish) (Brachydanio rerio): qtman (Q568B7)
- Drosophila melanogaster (Fruit fly): CG15914 (Q9VXN0)
- Gallus gallus (Chicken): QTMAN (Q5ZI40)
- Homo sapiens (Human): QTMAN (Q4AE62)
- Mus musculus (Mouse): Qtman (Q8BW56)
- Rattus norvegicus (Rat): Qtman (Q53E76)
- Xenopus laevis (African clawed frog): qtman (Q4V7R4)
- Xenopus tropicalis (Western clawed frog) (Silurana tropicalis): qtman (Q66K99)

This is EC 2.4.1.110, tRNA-queuosine alpha-mannosyltransferase.
Other names: tRNA-queuosine beta-mannosyltransferase
Class: Transferases (EC 2.-.-.-) > Glycosyltransferases (EC 2.4.-.-) > Hexosyltransferases (EC 2.4.1.-)
Comments:
- This enzyme, found in higher vertebrates, modifies tRNA(Asp) at the wobble position of the anticodon loop.
